Target: LIG3+XRCC1
Organism: Homo sapiens
Identifier: complex of P18887_P49916

Regulation collected from pathway and interaction resources:
Signalling regulators without a cited paper, each activates LIG3+XRCC1: APTX, POLD1+POLD2+POLD3+POLD4, POLE+POLE2+POLE3+POLE4, POLH, POLK [KEGG-MEDICUS]

Intercellular roles and location: intracellular